Pyruvate metabolism in Corynebacterium striatum
Subsystem of iCstr1116FB23 (BioModels MODEL2304270004), a genome-scale metabolic model of Corynebacterium striatum. It holds 24 reactions and 27 genes.

1. Fumarase (FUM), EC 4.2.1.2
   Fumarate + H2O <-> L-Malate  (default)
   Genes: I6I73_03025

2. (S)-Malate:(acceptor) oxidoreductase (DMALRED), EC 1.1.5.4
   FAD + L-Malate -> FADH2 + Oxaloacetate + 2 H+  (default)
   Genes: I6I73_12235

3. Malate dehydrogenase (MDH), EC 1.1.1.299, 1.1.1.37
   L-Malate + NAD+ <-> H+ + NADH + Oxaloacetate  (default)
   Genes: I6I73_08205 or I6I73_10645

4. Phosphoenolpyruvate carboxykinase (GTP) (PEPCK_re), EC 4.1.1.32
   GTP + Oxaloacetate -> CO2 + GDP + Phosphoenolpyruvate  (default)
   Genes: I6I73_08905

5. Phosphoenolpyruvate carboxylase (PPC), EC 4.1.1.31
   CO2 + H2O + Phosphoenolpyruvate -> H+ + Oxaloacetate + Phosphate  (default)
   Genes: I6I73_05020

6. Pyruvate kinase (PYK), EC 2.7.1.40
   ADP + H+ + Phosphoenolpyruvate -> ATP + Pyruvate  (default)
   Genes: I6I73_11895

7. L-lactate dehydrogenase (LDH_L), EC 1.1.1.27
   L-Lactate + NAD+ <-> H+ + NADH + Pyruvate  (default)
   Genes: I6I73_08675

8. Pyruvate carboxylase (PC), EC 6.4.1.1
   ATP + Bicarbonate + Pyruvate -> ADP + H+ + Oxaloacetate + Phosphate  (default)
   Genes: I6I73_04815

9. Pyruvate formate lyase (PFL), EC 2.3.1.54
   CoA + Pyruvate -> Acetyl-CoA + Formate  (default)
   Genes: I6I73_10115 or I6I73_10125 or (I6I73_10115 and I6I73_10125)

10. Acetyl-CoA C-acetyltransferase (ACACT1r), EC 2.3.1.9
   2 Acetyl-CoA <-> Acetoacetyl-CoA + CoA  (default)
   Genes: I6I73_08325 or I6I73_03375 or I6I73_04590

11. Acetyl-CoA carboxylase (ACCOAC), EC 6.4.1.2
   Acetyl-CoA + ATP + Bicarbonate -> ADP + H+ + Malonyl CoA + Phosphate  (default)
   Genes: I6I73_04550 or I6I73_04805

12. 2-isopropylmalate synthase (IPPS), EC 2.3.3.13
   3-Methyl-2-oxobutanoate + Acetyl-CoA + H2O -> 3-Carboxy-3-hydroxy-4-methylpentanoate + CoA + H+  (default)
   Genes: I6I73_06710

13. Phosphotransacetylase (PTAr), EC 2.3.1.8
   Acetyl-CoA + Phosphate <-> Acetyl phosphate + CoA  (default)
   Genes: I6I73_09250

14. Acetate kinase (ACKr), EC 2.7.2.1, 2.7.2.15
   Acetate + ATP <-> Acetyl phosphate + ADP  (default)
   Genes: I6I73_09255

15. Acylphosphatase (2) (ACYP_2), EC 3.6.1.7
   Acetyl phosphate + H2O -> Acetate + H+ + Phosphate  (default)
   Genes: I6I73_11960

16. Succinyl-CoA:acetate CoA transferase (SUCOAACTr), EC 2.8.3.18
   Acetate + Succinyl-CoA <-> Acetyl-CoA + Succinate  (default)
   Genes: I6I73_09850

17. Hydroxyacylglutathione hydrolase (GLYOX), EC 3.1.2.6
   H2O + (R)-S-Lactoylglutathione -> Reduced glutathione + H+ + D-Lactate  (default)
   Genes: I6I73_06625

18. Glyoxalase I; Ni-dependent (GLYOX_1), EC 4.4.1.5
   (R)-S-Lactoylglutathione <-> Reduced glutathione + Methylglyoxal  (default)

19. Lactaldehyde dehydrogenase (LCADi), EC 1.2.1.22
   H2O + L-Lactaldehyde + NAD+ -> 2 H+ + L-Lactate + NADH  (default)
   Genes: I6I73_09120

20. Alcohol dehydrogenase  reverse rxn  acetaldehyde   ethanol (ALCD2ir), EC 1.1.1.1, 1.1.1.71
   Acetaldehyde + H+ + NADH <-> Ethanol + NAD+  (default)
   Genes: I6I73_00335 or I6I73_02120 or I6I73_03205

21. Alcohol dehydrogenase (ethanol) (ALCD2x), EC 1.1.1.1, 1.1.1.71
   Ethanol + NAD+ <-> Acetaldehyde + H+ + NADH  (default)
   Genes: I6I73_03205

22. Alcohol dehydrogenase (ethanol, NADP) (ALCD2y), EC 1.1.1.1, 1.1.1.184, 1.1.1.2, 1.1.1.21, 1.1.1.71
   Ethanol + NADP+ <-> Acetaldehyde + H+ + NADPH  (default)
   Genes: I6I73_02120

23. Aldehyde dehydrogenase (acetaldehyde, NAD) (ALDD2x), EC 1.2.1.3, 1.2.1.5
   Acetaldehyde + H2O + NAD+ -> Acetate + 2 H+ + NADH  (default)
   Genes: I6I73_08100 or I6I73_09120

24. Aldehyde dehydrogenase (acetaldehyde, NADP) (ALDD2y), EC 1.2.1.-, 1.2.1.4, 1.2.1.5
   Acetaldehyde + H2O + NADP+ -> Acetate + 2 H+ + NADPH  (default)
   Genes: I6I73_08100 or I6I73_09120

Genes: I6I73_08325, I6I73_03375, I6I73_04590, I6I73_04550, I6I73_04805, I6I73_09255, I6I73_11960, I6I73_00335, I6I73_02120, I6I73_03205, I6I73_08100, I6I73_09120, I6I73_12235, I6I73_03025, I6I73_06625, I6I73_06710, I6I73_08675, I6I73_08205, I6I73_10645, I6I73_04815, I6I73_08905, I6I73_10115, I6I73_10125, I6I73_05020, I6I73_09250, I6I73_11895, I6I73_09850